[beta-D-Man-(1->2)-alpha-D-Man-(1->2)-alpha-D-Man-(1->3)]n-alpha-D-Man-(1->3)-alpha-D-Man-(1->3)-alpha-D-Man-(1->3)-alphaGlcNAc-PP-Und (cpd47278) in ModelSEED biochemistry

formula C135H222NO72P2R, charge -2; SMILES *O[C@@H]1[C@H](O)[C@H](O[C@@H]2[C@@H](O[C@@H]3[C@@H](O[C@@H]4[C@H](O)[C@H](O[C@@H]5[C@@H](O[C@@H]6[C@@H](O[C@@H]7[C@H](O)[C@H](O[C@@H]8[C@@H](O[C@@H]9[C@@H](O[C@@H]%10[C@H](O)[C@@H](O[C@@H]%11[C@H](O)[C@@H](O[C@@H]%12[C@H](O)[C@@H](O[C@H]%13[C@H](O)[C@@H](CO)O[C@H](OP(=O)([O-])OP(=O)([O-])OC/C=C(/C)CC/C=C(/C)CC/C=C(/C)CC/C=C(/C)CC/C=C(/C)CC/C=C(/C)CC/C=C(/C)CC/C=C(/C)CC/C=C(\C)CC/C=C(\C)CCC=C(C)C)[C@@H]%13NC(C)=O)O[C@H](CO)[C@H]%12O)O[C@H](CO)[C@H]%11O)O[C@H](CO)[C@H]%10O)O[C@H](CO)[C@@H](O)[C@@H]9O)O[C@H](CO)[C@@H](O)[C@@H]8O)O[C@H](CO)[C@H]7O)O[C@H](CO)[C@@H](O)[C@@H]6O)O[C@H](CO)[C@@H](O)[C@@H]5O)O[C@H](CO)[C@H]4O)O[C@H](CO)[C@@H](O)[C@@H]3O)O[C@H](CO)[C@@H](O)[C@@H]2O)O[C@H](CO)[C@H]1O

Synonyms: [beta-D-mannosyl-(1->2)-alpha-D-mannosyl-(1->2)-alpha-D-mannosyl-(1->3)]n-alpha-D-mannosyl-(1->3)-alpha-D-mannosyl-(1->3)-alpha-D-mannosyl-(1->3)-N-acetyl-alpha-D-glucosaminyl-diphospho-ditrans,octacis-undecaprenol

MetaCyc CPD-24085

Formed in:
- 3 GDP-mannose + beta-D-Man-(1->2)-alpha-D-Man-(1->2)-alpha-D-Man-(1->3)-alpha-D-Man-(1->3)-alpha-D-Man-(1->3)-alpha-D-Man-(1->3)-alphaGlcNAc-PP-Und <=> 3 GDP + 3 H+ + [beta-D-Man-(1->2)-alpha-D-Man-(1->2)-alpha-D-Man-(1->3)]n-alpha-D-Man-(1->3)-alpha-D-Man-(1->3)-alpha-D-Man-(1->3)-alphaGlcNAc-PP-Und (rxn60172)
Consumed in:
- GDP-mannose + [beta-D-Man-(1->2)-alpha-D-Man-(1->2)-alpha-D-Man-(1->3)]n-alpha-D-Man-(1->3)-alpha-D-Man-(1->3)-alpha-D-Man-(1->3)-alphaGlcNAc-PP-Und <=> GDP + H+ + alpha-D-Man-(1->3)-[alpha-D-Man-(1->3)-beta-D-Man-(1->2)-alpha-D-Man-(1->2)]n-alpha-D-Man-(1->3)-alpha-D-Man-(1->3)-alpha-D-Man-(1->3)-alphaGlcNAc-PP-Und (rxn57222)